Reaction: Periplasmic O antigen group O:53 polysaccharide with a short chain length (15 repeat units) [side 1] = Periplasmic O antigen group O:53 polysaccharide with a short chain length (15 repeat units) [side 2]
Mass and charge balanced. Transport between compartments.

The same reaction in each source database:
- BiGG: Periplasmic O antigen group O:53 polysaccharide with a short chain length (15 repeat units) [periplasm] = Periplasmic O antigen group O:53 polysaccharide with a short chain length (15 repeat units) [cytosol]

Names: O antigen group O:53 flippase

Source identifiers: BiGG OA53F
MetaNetX MNXR160018
